Category: Progressive supranuclear palsy
Organism: Homo sapiens
Source: DisGeNet, disease

Members (6):
1. EIF2AK3, MAPT, MOBP, SRSF2, STX6, TRA2B